Organism: Homo sapiens

Regulation collected from pathway and interaction resources:
1. AR (Androgen receptor) regulates transcription of [this gene product] [HTRIdb; PMID 20610535]
2. STAT1 (Signal transducer and activator of transcription 1-alpha/beta) induces transcription of [this gene product] [DoRothEA-A, ORegAnno, PAZAR, DoRothEA confidence A; PMID 22951020]
3. hsa-miR-125b targets the mRNA of [this gene product] [miRecords; PMID 18056640]
4. Small molecules without a cited paper, each acts on [this gene product]: 60953 [CancerDrugsDB]

Intercellular roles and location: intracellular, transmembrane

Target: MAN1A1
Identifier: P33908
Protein name: Mannosyl-oligosaccharide 1,2-alpha-mannosidase IA